# CCN2
Type: protein
Organism: Homo sapiens
Identifier: P29279
Protein name: CCN family member 2

Targets:
- CCN2 up-regulates ECM_synthesis (phenotype) (indirect). PMID 33358571
- CCN2 up-regulates the activity of A5/b1 integrin (complex) by binding. PMID 32928643
- CCN2 up-regulates LRP6 by binding. PMID 18528331